sanguinarine
organism not stated, Comparative Toxicogenomics Database, MeSH C005705

Sanguinarine affects the folding of protein:
- APP (PMID 33098838)
